MOCO_RNA_motif regulon
Thermoanaerobacter ethanolicus X514, RegPrecise 3

Biological process: Molybdopterin biosynthesis; Molybdenum homeostasis
Effector: Molybdenum
Regulator family: RF01055
Regulog: MOCO_RNA_motif - Thermoanaerobacterales
Regulator type: RNA regulatory element
Size: 9 genes in 1 operons
Method: comparative genomics reconstruction; positions are relative to the first gene's start codon

Regulated operons:
- tupB-tupA-tupC-moaB-moeA-moeA-moaA-moaC-mosC. Element: GGAGAATAACTCTCC... at -324 (score 92.1). Genes: tupB (Teth514_1386): ABC-type tungstate transport system, periplasmic binding protein; tupA (Teth514_1387): ABC-type tungstate transport system, permease protein; tupC (Teth514_1388): ABC-type tungstate transport system, ATP-binding protein; moaB (Teth514_1389): Molybdenum cofactor biosynthesis protein MoaB; moeA (Teth514_1390): Molybdopterin biosynthesis protein MoeA; moeA (Teth514_1391): Molybdopterin biosynthesis protein MoeA; moaA (Teth514_1392): Molybdenum cofactor biosynthesis protein MoaA; moaC (Teth514_1393): Molybdenum cofactor biosynthesis protein MoaC; mosC (Teth514_1394): MOSC domain protein.
